ADRB3 (Homo sapiens): relations recorded in Comparative Toxicogenomics Database
Gene-to-gene relations here were derived automatically, often by joining two papers through a shared chemical. They need not mean that one gene acts on the other.

ADRB3 catalyses a step that precedes the step catalysed by CGA [PMID 10952688, 14730417, 23071612]; CGB3 [PMID 10952688, 14730417, 19541795]; CGB5 [PMID 10952688, 14730417, 19541795]; CGB8 [PMID 10952688, 14730417, 19541795]; LHB [PMID 10952688, 14730417, 23071612].
ADRB3 changes the state of ARRB2 [PMID 10952688, 14730417, 25191754]; CARM1 [PMID 10952688, 14730417, 20360387]; DISC1 [PMID 10952688, 14730417, 16293762]; ESR1 [PMID 10952688, 14730417, 20360387]; GLP1R [PMID 10952688, 14730417, 25191754]; GRK2 [PMID 10952688, 14730417, 25191754]; HRH2 [PMID 10952688, 14730417]; INHBA [PMID 10952688, 14730417, 20074812]; PDE4B [PMID 10952688, 14730417, 16293762]; PRL [PMID 10952688, 14730417, 20074812]; PTK2 [PMID 10952688, 12826277, 14730417]; RAP1B [PMID 10952688, 14730417, 21693435]; TFF1 [PMID 10952688, 14730417, 20360387].
ADRB3 controls production of 3',5'-cyclic AMP [PMID 10952688, 14730417].
ADRB3 has its state changed by CALY [PMID 1682311, 7815362, 14730417, 30753204]; CHRNA7 [PMID 1682311, 7815362, 14730417, 17498763]; CYP2D6 [PMID 14730417, 15541258]; NPPB [PMID 1682311, 7815362, 14730417, 16333235, 20339970]; SLC22A3 [PMID 1682311, 7815362, 14730417, 17920670, 20858707]; SLC29A4 [PMID 1682311, 7815362, 14730417, 20858707]; VDR [PMID 1682311, 7815362, 14730417, 27450565].
ADRB3 is affected by (R)-adrenaline [PMID 14730417]; (R)-noradrenaline [PMID 14730417]; 1-(propan-2-ylamino)-3-(2-prop-2-enoxyphenoxy)-2-propanol; Amibegron [PMID 16022967]; CGP 12177 [PMID 14730417]; ICI 118551 [PMID 14730417]; Octopamine [PMID 10344530]; Rosiglitazone [PMID 17970706]; Salmeterol xinafoate [PMID 14730417]; albuterol [PMID 14730417]; alprenolol [PMID 14730417]; arsenite(3-) [PMID 23974009]; atenolol [PMID 14730417]; benzo[a]pyrene [PMID 27901495]; bis(2-ethylhexyl) phthalate [PMID 31163220]; bisoprolol [PMID 14730417]; bisphenol A [PMID 31601247]; carvedilol [PMID 2570461, 2825170, 3025863, 12106601, 14730417, 25589262]; cyanopindolol(1+); fenoterol [PMID 14730417]; formoterol fumarate [PMID 14730417]; fulvestrant [PMID 31601247]; hydroquinone O-beta-D-glucopyranoside [PMID 17103032]; isoprenaline [PMID 14730417, 17622774, 18553954, 18820136]; kojic acid [PMID 16595896].
ADRB3 is affected by metoprolol [PMID 14730417]; paracetamol [PMID 17585979, 26690555]; pindolol [PMID 14730417]; propranolol [PMID 14730417]; solabegron; terbutaline [PMID 14730417]; zinc oxide [PMID 27185063].